Type: protein
Organism: Homo sapiens

Targets:
- [this protein] up-regulates the activity of GNA12 by binding. PMID 31515243
- [this protein] up-regulates the activity of GNA13 by binding. PMID 31515243
- [this protein] up-regulates the activity of RHOA by binding. PMID 24949629
- [this protein] up-regulates the activity of [this protein] by cleavage. PMID 24949629

Regulator: ADGRG1
Identifier: Q9Y653
Protein name: Adhesion G protein-coupled receptor G1